Type: synthetic organic

Targets:
- GAL1 receptor [GALR1] (antagonist; pIC50 6.7; human; PMID 10896115)
- GAL2 receptor [GALR2] (antagonist; pIC50 4.5; human; PMID 10896115)

Ligand: dithiipin-1,1,4,4-tetroxide analogue 7